EC 1.14.13.16: cyclopentanone monooxygenase

Other names: Cyclopentanone 1,2-monooxygenase
Class: Oxidoreductases (EC 1.-.-.-) > Acting on paired donors, with incorporation or reduction of molecular oxygen. The oxygen incorporated need not be derived from O2 (EC 1.14.-.-) > With NADH or NADPH as one donor, and incorporation of one atom of oxygen (EC 1.14.13.-)
Reaction catalysed:
- cyclopentanone + NADPH + O2 + H(+) = 5-valerolactone + NADP(+) + H2O
Rhea reactions: cyclopentanone + NADPH + O2 + H(+) = 5-valerolactone + NADP(+) + H2O (RHEA:15737)
Cofactors recorded on its proteins: FAD (1)
Pathways recorded on its proteins:
- Alcohol metabolism; cyclopentanol degradation; 5-valerolactone from cyclopentanol (1)

Swiss-Prot proteins (1 in 1 organisms):
- Comamonas sp. (strain NCIMB 9872): cpnB (Q8GAW0)
